Malonyl-CoA biosynthesis in Clostridium acetobutylicum (strain ATCC 824 / DSM 792 / JCM 1419 / IAM 19013 / LMG 5710 / NBRC 13948 / NRRL B-527 / VKM B-1787 / 2291 / W)

Class: Lipid metabolism

Sub-pathway: malonyl-CoA from acetyl-CoA
Step 1 of 1: Acetyl-coenzyme A carboxylase carboxyl transferase subunit alpha, gene accA (CA_C3568), UniProt Q97DB2, EC 2.1.3.15
  N(6)-carboxybiotinyl-L-lysyl-[protein] + acetyl-CoA = N(6)-biotinyl-L-lysyl-[protein] + malonyl-CoA [RHEA:54728]
  Location: Cytoplasm
  Evidence for the pathway: by sequence model
Step 1 of 1: Acetyl-coenzyme A carboxylase carboxyl transferase subunit beta, gene accD (CA_C3569), UniProt Q97DB1, EC 2.1.3.15
  N(6)-carboxybiotinyl-L-lysyl-[protein] + acetyl-CoA = N(6)-biotinyl-L-lysyl-[protein] + malonyl-CoA [RHEA:54728]
  Cofactors: Zn(2+)
  Location: Cytoplasm
  Function: Component of the acetyl coenzyme A carboxylase (ACC) complex. Biotin carboxylase (BC) catalyzes the carboxylation of biotin on its carrier protein (BCCP) and then the CO(2) group is transferred by the transcarboxylase to acetyl-CoA to form malonyl-CoA.
  Evidence for the pathway: by sequence model
